Organism: Homo sapiens
Source: OmniPath curated transcription factor targets

Targets, with the resources that list them (39):
- ANKRD30BL (ankyrin repeat domain 30B like): ENCODE-proximal
- ANXA2 (annexin A2): DoRothEA, ENCODE-proximal, ReMap
- BASP1 (brain abundant membrane attached signal protein 1): ENCODE-proximal
- BKGD (beta-keto-L-gulonate decarboxylase): ENCODE-proximal
- CARD6 (caspase recruitment domain family member 6): ENCODE-proximal
- CCDC34 (coiled-coil domain containing 34): ENCODE-proximal
- CD55 (CD55 molecule (Cromer blood group)): ENCODE-proximal
- CDH10 (cadherin 10): ENCODE-proximal
- CDH9 (cadherin 9): ENCODE-proximal
- CLCA2 (chloride channel accessory 2): ENCODE-distal
- CRTAM (cytotoxic and regulatory T cell molecule): ENCODE-distal
- DHX32 (DEAH-box helicase 32 (putative)): ENCODE-proximal
- EPCIP-AS1 (EPCIP antisense RNA 1): ENCODE-proximal
- FAIM (Fas apoptotic inhibitory molecule): DoRothEA, ENCODE-proximal, ReMap
- FANK1 (fibronectin type III and ankyrin repeat domains 1): ENCODE-proximal
- GBA1 (glucosylceramidase beta 1): DoRothEA, ENCODE-proximal, ReMap
- GOLM2 (golgi membrane protein 2): DoRothEA, ENCODE-proximal, ReMap
- KLHDC9 (kelch domain containing 9): DoRothEA, ENCODE-proximal, ReMap
- LIME1 (Lck interacting transmembrane adaptor 1): ENCODE-proximal
- MDGA1 (MAM domain containing glycosylphosphatidylinositol anchor 1): DoRothEA, ENCODE-proximal, ReMap
- MRPS30 (mitochondrial ribosomal protein S30): ENCODE-proximal
- NECTIN4 (nectin cell adhesion molecule 4): ENCODE-proximal
- NIPBL (NIPBL cohesin loading factor): ENCODE-proximal
- NR2F1 (nuclear receptor subfamily 2 group F member 1): DoRothEA, ENCODE-proximal, ReMap
- PAXBP1 (PAX3 and PAX7 binding protein 1): DoRothEA, ENCODE-proximal, ReMap
- PDE4DIP (phosphodiesterase 4D interacting protein): ENCODE-proximal
- RPL37 (ribosomal protein L37): ENCODE-proximal
- SEC22B (SEC22 homolog B, vesicle trafficking protein): ENCODE-proximal
- SEMA3A (semaphorin 3A): DoRothEA, ENCODE-proximal, ReMap
- SLC2A4RG (SLC2A4 regulator): ENCODE-proximal
- SNX16 (sorting nexin 16): DoRothEA, ENCODE-proximal, ReMap
- STX6 (syntaxin 6): DoRothEA, ENCODE-proximal, ReMap
- TAF1D (TATA-box binding protein associated factor, RNA polymerase I subunit D): ENCODE-proximal
- TARS1 (threonyl-tRNA synthetase 1): DoRothEA, ENCODE-proximal, ReMap
- TM4SF1 (transmembrane 4 L six family member 1): ENCODE-proximal
- TP53AIP1 (tumor protein p53 regulated apoptosis inducing protein 1): ENCODE-distal
- TRIM48 (tripartite motif containing 48): ENCODE-proximal
- ZNF595 (zinc finger protein 595): ENCODE-proximal
- ZNF718 (zinc finger protein 718): ENCODE-proximal

Transcription factor: ZZZ3 (zinc finger ZZ-type containing 3)
